MNXR122785: RXN-9374.c

Reaction: 6 diphosphate (MNXM11) + corynebactin (MNXM16212) + 3 H(+) (MNXM1) + 6 AMP (MNXM728294) + 3 H2O (WATER) = 3 L-threonine (MNXM142) + 3 glycine (MNXM29) + 6 ATP (MNXM3) + 3 2,3-dihydroxybenzoate (MNXM455)
Mass and charge balanced.

The same reaction in each source database:
- MetaCyc RXN-9374: 3 2,3-dihydroxybenzoate + 3 glycine + 3 L-threonine + 6 ATP => 3 H+ + bacillibactin + 6 diphosphate + 6 AMP + 3 H2O
- Rhea 33811: 3 2,3-dihydroxybenzoate + 3 L-threonine + 3 glycine + 6 ATP = corynebactin + 6 AMP + 6 diphosphate + 3 H2O + 3 H(+)
- ModelSEED rxn25527 (RXN-9374.c): 6 ATP + 3 Glycine + 3 L-Threonine + 3 2,3-Dihydroxybenzoate = 3 H2O + 6 PPi + 6 AMP + 9 H+ + Corynebactin
